Isotabtoxin
KEGG compound C20919
Also called: delta-Tabtoxin

## Properties
- Formula: C11H19N3O6
- Exact mass: 289.1274
- Mol weight: 289.29

## Reactions
- Tabtoxin <=> Isotabtoxin (R10895)

## Pathways
- Monobactam biosynthesis (map00261)

## Cross-references
- PubChem: 254741382
